Tipelukast (USAN)
KEGG drug D06659

Properties:
* Formula: C29H38O7S
* Exact mass: 530.2338
* Mol weight: 530.67

Efficacy:
* Antiasthmatic, Leukotriene receptor antagonist

Targets:
* CYSLTR1

Pathways of the targets:
* Neuroactive ligand-receptor interaction (hsa04080)

Class:
* Anti-allergic agent
* DG01541  Cysteinyl leukotriene receptor antagonist

Classification:
* Drug groups > Anti-allergic agent > DG01541  Cysteinyl leukotriene receptor antagonist
* Target-based classification of drugs > G Protein-coupled receptors > Rhodopsin family > Cysteinyl leukotriene > CYSLTR1

Comment:
* Treatment of asthma and interstitial cystitis

Cross-references:
* CAS: 125961-82-2
* PubChem: 47208310
* ChEBI: 177735
* LigandBox: D06659
